BMS-986094
Homo sapiens, Comparative Toxicogenomics Database, MeSH C553340

BMS-986094 results in decreased expression of protein:
- MT-CO2, MT-ND1, POLRMT (PMID 27466212)

BMS-986094 results in decreased expression of mRNA:
- MT-ND1, MT-ND5 (PMID 27466212)
